Relations of Homo sapiens MCMBP in Comparative Toxicogenomics Database, through Pathway Commons
This database curates links between chemicals and genes. Its gene-to-gene pairs are inferred by rule, often only because both genes are linked to the same chemical, so the cited papers may not show a direct effect.

MCMBP has its expression controlled by INS [PMID 28628672].
MCMBP has its state changed by OGA.
MCMBP is affected by 3-isobutyl-1-methyl-7H-xanthine [PMID 28628672]; 4,4'-sulfonyldiphenol [PMID 28628672]; 5-fluorouracil [PMID 17039268]; Copper [PMID 20971185]; FR900359 [PMID 37730182]; Resveratrol [PMID 23557933]; Vincristine [PMID 23649840]; all-trans-retinoic acid [PMID 33167477]; benzo[a]pyrene diol epoxide I [PMID 19150397, 20382639]; bisphenol A [PMID 29275510, 37567409]; caffeine [PMID 35688186]; calcitriol [PMID 21592394]; cisplatin [PMID 27594783]; cobalt dichloride [PMID 19320972]; copper(II) sulfate [PMID 19549813]; cyclosporin A [PMID 20106945]; dexamethasone [PMID 28628672]; enzyme inhibitor [PMID 23301498]; hydrogen peroxide [PMID 20044591]; indometacin [PMID 28628672]; ivermectin [PMID 32959892]; menadione [PMID 20044591]; methylparaben [PMID 31745603]; nickel atom [PMID 23195993, 25583101]; sodium arsenite [PMID 34032870].
MCMBP is affected by sunitinib [PMID 31533062]; testosterone [PMID 21592394]; valproic acid [PMID 23179753, 27188386].